MNXR177027: RXN-7877.c

Reaction: 24Z-ethylidene-cholest-5-en-3beta,22S-diol (MNXM13511) + NADP(+) (MNXM5) + H2O (WATER) = H(+) (MNXM1) + O2 (MNXM735438) + isofucosterol (MNXM737160) + NADPH (MNXM738702)
Mass and charge balanced.
Compounds:
- 24Z-ethylidene-cholest-5-en-3beta,22S-diol (MNXM13511; chebi:173031), C29H48O2, charge 0, SMILES C/C=C(/C[C@H](O)[C@@H](C)[C@H]1CC[C@H]2[C@@H]3CC=C4C[C@@H](O)CC[C@]4(C)[C@H]3CC[C@]12C)C(C)C
- NADP(+) (MNXM5; chebi:58349), C21H25N7O17P3, charge -3, SMILES NC(=O)C1=CC=C[N+]([C@@H]2O[C@H](COP(=O)([O-])OP(=O)([O-])OC[C@H]3O[C@@H](N4C=NC5=C4N=CN=C5N)[C@H](OP(=O)([O-])[O-])[C@@H]3O)[C@@H](O)[C@H]2O)=C1
- H2O (WATER; mnx:WATER), H2O, charge 0, SMILES [H]O[H]
- H(+) (MNXM1; mnx:PROTON), H, charge 1, SMILES [H+]
- O2 (MNXM735438; chebi:15379), O2, charge 0, SMILES O=O
- isofucosterol (MNXM737160; chebi:28604), C29H48O, charge 0, SMILES C/C=C(/CC[C@@H](C)[C@H]1CC[C@H]2[C@@H]3CC=C4C[C@@H](O)CC[C@]4(C)[C@H]3CC[C@]12C)C(C)C
- NADPH (MNXM738702; chebi:57783), C21H26N7O17P3, charge -4, SMILES NC(=O)C1=CN([C@@H]2O[C@H](COP(=O)([O-])OP(=O)([O-])OC[C@H]3O[C@@H](N4C=NC5=C4N=CN=C5N)[C@H](OP(=O)([O-])[O-])[C@@H]3O)[C@@H](O)[C@H]2O)C=CC1
EC numbers: 1.14.13.-

The same reaction in each source database:
- ModelSEED rxn24494 (RXN-7877.c): NADPH + O2 + H+ + delta5-Avenasterol = H2O + NADP + (22alpha)-hydroxy-isofucosterol
